Fatty acid beta-oxidation (SBML model, repository wikipathways/sr24-curation)

Metabolic Process Complete fatty acid beta-oxidation pathway for saturated and unsaturated fatty acids. Proteins on this pathway have targeted assays available via the [https://assays.cancer.gov/available_assays?wp_id=WP143 CPTAC Assay Portal]


Species
- TCA cycle: symbol species_0; initial 0
- c3868: symbol species_1; initial 0
- HADHA: symbol species_2; initial 0; GeneID 3030
- Acetoacetyl-CoA: symbol species_3; initial 0; cas 1420-36-6
- Butanoyl-CoA: symbol species_4; initial 0; CHEBI:15517
- CPT1A: symbol species_5; initial 0; GeneID 1374
- L-Glycerol-3-Phosphate: symbol species_6; initial 0; CHEBI:15978
- ACADM: symbol species_7; initial 0; GeneID 34
- HADHB: symbol species_8; initial 0; GeneID 3032
- (S)-Hydrocyhexanoyl: symbol species_9; initial 0
- (S)-3-Hydroxydecanoyl-CoA: symbol species_10; initial 0; CHEBI:28325
- Acetyl-CoA: symbol species_11; initial 0; cas 72-89-9
- HADHB: symbol species_12; initial 0; GeneID 3032
- c1ebc: symbol species_13; initial 0
- SLC25A20: symbol species_14; initial 0; GeneID 788
- b9ec0: symbol species_15; initial 0
- (S)-3-Hydroxydodexanonyl-CoA: symbol species_16; initial 0
- PNPLA2: symbol species_17; initial 0; GeneID 57104
- Dxotetradecanoyl-CoA: symbol species_18; initial 0
- 3-Oxododexanoyl-CoA: symbol species_19; initial 0; PubChem 11966169
- HADHA: symbol species_20; initial 0; GeneID 3030
- ACSL3: symbol species_21; initial 0; GeneID 2181
- (S)-3-Hydroxytetradecanoyl-CoA: symbol species_22; initial 0; CHEBI:27466
- ACADS: symbol species_23; initial 0; GeneID 35
- 3-trans-decenoyl-CoA: symbol species_24; initial 0; CHEBI:29126
- DCI: symbol species_25; initial 0; GeneID 1632
- ECHS1: symbol species_26; initial 0; GeneID 1892
- HADHSC: symbol species_27; initial 0; GeneID 3033
- HADHA: symbol species_28; initial 0; GeneID 3030
- HADHA: symbol species_29; initial 0; GeneID 3030
- eeec7: symbol species_30; initial 0
- Lauroyl-CoA: symbol species_31; initial 0; cas 6244-92-4
- c6581: symbol species_32; initial 0
- ACADL: symbol species_33; initial 0; GeneID 33
- DLD: symbol species_34; initial 0; GeneID 1738
- Cronoyl-CoA: symbol species_35; initial 0
- Decanoyl-CoA: symbol species_36; initial 0; CHEBI:28493
- DECR1: symbol species_37; initial 0; GeneID 1666
- Trans-Hex-2-enoyl-CoA: symbol species_38; initial 0; CHEBI:28706
- (S)-3-Hydroxybutanoyl-CoA: symbol species_39; initial 0; CHEBI:15453
- 3-Oxo-octanoyl-CoA: symbol species_40; initial 0; CHEBI:28264
- Fatty Acid: symbol species_41; initial 0; CHEBI:35366
- CPT1B: symbol species_42; initial 0; GeneID 1375
- ACSL1: symbol species_43; initial 0; GeneID 2180
- Palmitoyl-CoA: symbol species_44; initial 0; CHEBI:15525
- CPT2: symbol species_45; initial 0; GeneID 1376
- Glutaryl-CoA: symbol species_46; initial 0; CHEBI:15524
- GPD2: symbol species_47; initial 0; GeneID 2820
- ACADL: symbol species_48; initial 0; GeneID 33
- Myristoyl-CoA: symbol species_49; initial 0; CHEBI:15532
- ACADL: symbol species_50; initial 0; GeneID 33
- Triacylglycerol: symbol species_51; initial 0; CHEBI:17855
- HADHB: symbol species_52; initial 0; GeneID 3032
- HADHA: symbol species_53; initial 0; GeneID 3030
- Trans-Oct-2-enoyl-CoA: symbol species_54; initial 0; CHEBI:27537
- (S)-3-Hydroxyoctanoyl-CoA: symbol species_55; initial 0; CHEBI:28632
- HADHA: symbol species_56; initial 0; GeneID 3030
- aa946: symbol species_57; initial 0
- ACAS2: symbol species_58; initial 0; GeneID 55902
- LIPC: symbol species_59; initial 0; GeneID 3990
- ACAT1: symbol species_60; initial 0; GeneID 38
- cis,cis-3,6-Dodecadienoyl-CoA: symbol species_61; initial 0; CHEBI:28002
- LPL: symbol species_62; initial 0; GeneID 4023
- HADHA: symbol species_63; initial 0; GeneID 3030
- TPI1: symbol species_64; initial 0; GeneID 7167
- Acyl-CoA: symbol species_65; initial 0; CHEBI:17984
- LIPF: symbol species_66; initial 0; GeneID 8513
- HADHB: symbol species_67; initial 0; GeneID 3032
- adc6a: symbol species_68; initial 0
- CHKB: symbol species_69; initial 0; GeneID 1120
- 2-trans-dodecenoyl-CoA: symbol species_70; initial 0; CHEBI:15471
- Trans-Hexadecanoyl-CoA: symbol species_71; initial 0
- ACSL5: symbol species_72; initial 0; GeneID 51703
- Octaoyl-CoA: symbol species_73; initial 0
- LIPE: symbol species_74; initial 0; GeneID 3991
- Linoleoyl-CoA: symbol species_75; initial 0; cas 40757-80-0
- Glycerol: symbol species_76; initial 0; cas 56-81-5
- b34cb: symbol species_77; initial 0
- 2-trans-4-cis-decadienoyl-CoA: symbol species_78; initial 0; CHEBI:29119
- Trans-Tetradex-2-enoyl-CoA: symbol species_79; initial 0
- HADHB: symbol species_80; initial 0; GeneID 3032
- Glyceraldehyde-3-Phosphate: symbol species_81; initial 0; cas 591-57-1
- HADHA: symbol species_82; initial 0; GeneID 3030
- (S)-3-Hydroxyhexadecanoyl-CoA: symbol species_83; initial 0; CHEBI:27402
- HADHA: symbol species_84; initial 0; GeneID 3030
- HADHB: symbol species_85; initial 0; GeneID 3032
- HADHB: symbol species_86; initial 0; GeneID 3032
- HADHB: symbol species_87; initial 0; GeneID 3032
- HADHA: symbol species_88; initial 0; GeneID 3030
- Hexanoyl-CoA: symbol species_89; initial 0; CHEBI:27540
- 3-Oxopalmitoyl-CoA: symbol species_90; initial 0; CHEBI:15491
- Lipases: symbol species_91; initial 0
- HADHA: symbol species_92; initial 0; GeneID 3030
- GCDH: symbol species_93; initial 0; GeneID 2639
- 4-cis-dexeboyl-CoA: symbol species_94; initial 0
- ca83d: symbol species_95; initial 0
- ACSL4: symbol species_96; initial 0; GeneID 2182
- ACSL6: symbol species_97; initial 0; GeneID 23305
- ACADVL: symbol species_98; initial 0; GeneID 37
- HADHB: symbol species_99; initial 0; GeneID 3032
- HADHB: symbol species_100; initial 0; GeneID 3032
- GK2: symbol species_101; initial 0; GeneID 2712
- e6daa: symbol species_102; initial 0
- 3-Oxohexanoyl-CoA: symbol species_103; initial 0; CHEBI:27648
- HADHB: symbol species_104; initial 0; GeneID 3032
- a9c06: symbol species_105; initial 0
- ac0a1: symbol species_106; initial 0
- d7c72: symbol species_107; initial 0
- Trans-Dec-2-enoyl-CoA: symbol species_108; initial 0; CHEBI:10723
- 3-Oxocanoyl-CoA: symbol species_109; initial 0
- GK: symbol species_110; initial 0; GeneID 2710
- d00b7: symbol species_111; initial 0
- d256a: symbol species_112; initial 0
- HADHA: symbol species_113; initial 0; GeneID 3030
- trans,cis-Lauro-2,6-dienoyl-CoA: symbol species_114; initial 0; CHEBI:28387
- HADHB: symbol species_115; initial 0; GeneID 3032
- CRAT: symbol species_116; initial 0; GeneID 1384
- Glutarate: symbol species_117; initial 0; PubChem 743
- Dihydroxyacetone Phosphate: symbol species_118; initial 0; cas 57-04-5
- bf69a: symbol species_119; initial 0
- HADHA: symbol species_120; initial 0; GeneID 3030
- HADHB: symbol species_121; initial 0; GeneID 3032

Reactions
1. d5659 (biochemical reaction): Cronoyl-CoA => (S)-3-Hydroxybutanoyl-CoA
   catalyst: ECHS1
2. b9933 (biochemical reaction): Trans-Tetradex-2-enoyl-CoA => (S)-3-Hydroxytetradecanoyl-CoA
   catalyst: c6581
3. b0ba2 (biochemical reaction): 3-Oxohexanoyl-CoA => Butanoyl-CoA
   catalyst: c3868
4. e3e31 (biochemical reaction): Linoleoyl-CoA => cis,cis-3,6-Dodecadienoyl-CoA
   catalyst: b9ec0
5. c0e44 (biochemical reaction): Trans-Dec-2-enoyl-CoA => (S)-3-Hydroxydecanoyl-CoA
   catalyst: ECHS1
6. a387e (biochemical reaction): Octaoyl-CoA => Trans-Oct-2-enoyl-CoA
   catalyst: ACADM
7. b694d (biochemical reaction): Butanoyl-CoA => Cronoyl-CoA
   catalyst: ACADS
8. c14ff (biochemical reaction): 3-Oxopalmitoyl-CoA => Acetyl-CoA
   catalyst: b34cb
9. dd73e (catalysis): Acetyl-CoA => TCA cycle
10. c1a7f (biochemical reaction): Acetoacetyl-CoA => Acetyl-CoA
   catalyst: c1ebc
11. d9e2a (catalysis): Acetyl-CoA => TCA cycle
12. c0ea1 (catalysis): Glyceraldehyde-3-Phosphate => TCA cycle
13. dc722 (biochemical reaction): 2-trans-4-cis-decadienoyl-CoA => 3-trans-decenoyl-CoA
   catalyst: DECR1
14. bebf8 (biochemical reaction): Trans-Hexadecanoyl-CoA => (S)-3-Hydroxyhexadecanoyl-CoA
   catalyst: adc6a
15. e570f (biochemical reaction): Trans-Oct-2-enoyl-CoA => (S)-3-Hydroxyoctanoyl-CoA
   catalyst: ECHS1
16. b55a4 (biochemical reaction): (S)-3-Hydroxyhexadecanoyl-CoA => 3-Oxopalmitoyl-CoA
   catalyst: d7c72
17. e2953 (biochemical reaction): Dxotetradecanoyl-CoA => Acetyl-CoA
   catalyst: a9c06
18. f885d (biochemical reaction): (S)-3-Hydroxybutanoyl-CoA => Acetoacetyl-CoA
   catalyst: HADHSC
19. f3bc2 (biochemical reaction): cis,cis-3,6-Dodecadienoyl-CoA => trans,cis-Lauro-2,6-dienoyl-CoA
   catalyst: DCI
20. a09fc (biochemical reaction): Dihydroxyacetone Phosphate => Glyceraldehyde-3-Phosphate
   catalyst: TPI1
21. fb065 (biochemical reaction): 3-Oxocanoyl-CoA => Octaoyl-CoA
   catalyst: ac0a1
22. a0b23 (biochemical reaction): 3-Oxododexanoyl-CoA => Acetyl-CoA
   catalyst: d256a
23. c06ae (biochemical reaction): 3-trans-decenoyl-CoA => Trans-Dec-2-enoyl-CoA
   catalyst: DCI
24. faab3 (biochemical reaction): Fatty Acid => Acyl-CoA
   catalyst: bf69a
25. c3062 (biochemical reaction): (S)-3-Hydroxytetradecanoyl-CoA => Dxotetradecanoyl-CoA
   catalyst: ca83d
26. dbf63 (biochemical reaction): Dxotetradecanoyl-CoA => Lauroyl-CoA
   catalyst: a9c06
27. f5f38 (biochemical reaction): 3-Oxododexanoyl-CoA => Decanoyl-CoA
   catalyst: d256a
28. a0914 (biochemical reaction): Glutaryl-CoA => Cronoyl-CoA
   catalyst: GCDH
29. a041a (biochemical reaction): Triacylglycerol => Fatty Acid
   catalyst: LPL
30. d5434 (biochemical reaction): Acyl-CoA => Palmitoyl-CoA
   catalyst: e6daa
31. c5cdf (biochemical reaction): Myristoyl-CoA => Trans-Tetradex-2-enoyl-CoA
   catalyst: ACADL (species_33)
32. c8171 (biochemical reaction): 3-Oxo-octanoyl-CoA => Hexanoyl-CoA
   catalyst: aa946
33. ddbbb (biochemical reaction): Linoleoyl-CoA => Acetyl-CoA
34. a7585 (biochemical reaction): Triacylglycerol => Glycerol
   catalyst: LPL
35. b9fe6 (biochemical reaction): trans,cis-Lauro-2,6-dienoyl-CoA => 4-cis-dexeboyl-CoA
   catalyst: d00b7
36. eb7c1 (catalysis): Acetyl-CoA => TCA cycle
37. deded (biochemical reaction): 3-Oxohexanoyl-CoA => Acetyl-CoA
   catalyst: c3868
38. b0967 (biochemical reaction): 3-Oxo-octanoyl-CoA => Acetyl-CoA
   catalyst: aa946
39. a4c47 (biochemical reaction): (S)-Hydrocyhexanoyl => 3-Oxohexanoyl-CoA
   catalyst: HADHSC
40. b9f85 (biochemical reaction): Palmitoyl-CoA => Trans-Hexadecanoyl-CoA
   catalyst: ACADVL
41. dab47 (biochemical reaction): Glycerol => L-Glycerol-3-Phosphate
   catalyst: eeec7
42. d950c (biochemical reaction): Hexanoyl-CoA => Trans-Hex-2-enoyl-CoA
   catalyst: ACADS
43. c2191 (biochemical reaction): 4-cis-dexeboyl-CoA => 2-trans-4-cis-decadienoyl-CoA
   catalyst: ACADM
44. a0019 (biochemical reaction): Decanoyl-CoA => Trans-Dec-2-enoyl-CoA
   catalyst: ACADM
45. f42d7 (biochemical reaction): Lauroyl-CoA => 2-trans-dodecenoyl-CoA
   catalyst: ACADL (species_33)
46. de99d (catalysis): Acetyl-CoA => TCA cycle
47. d01fb (biochemical reaction): 2-trans-dodecenoyl-CoA => (S)-3-Hydroxydodexanonyl-CoA
   catalyst: ECHS1
48. fadc3 (catalysis): Acetyl-CoA => TCA cycle
49. db955 (catalysis): Acetyl-CoA => TCA cycle
50. bee2c (biochemical reaction): (S)-3-Hydroxyoctanoyl-CoA => 3-Oxo-octanoyl-CoA
   catalyst: HADHSC
51. ec56e (biochemical reaction): Trans-Hex-2-enoyl-CoA => (S)-Hydrocyhexanoyl
   catalyst: ECHS1
52. b13dc (biochemical reaction): (S)-3-Hydroxydecanoyl-CoA => 3-Oxocanoyl-CoA
   catalyst: HADHSC
53. b300c (biochemical reaction): 3-Oxopalmitoyl-CoA => Myristoyl-CoA
   catalyst: b34cb
54. bedac (biochemical reaction): 3-Oxocanoyl-CoA => Acetyl-CoA
   catalyst: ac0a1
55. a0271 (catalysis): Acetyl-CoA => TCA cycle
56. e7011 (biochemical reaction): trans,cis-Lauro-2,6-dienoyl-CoA => Acetyl-CoA
57. df29d (biochemical reaction): (S)-3-Hydroxydodexanonyl-CoA => 3-Oxododexanoyl-CoA
   catalyst: HADHSC
58. e1025 (biochemical reaction): Glutarate => Glutaryl-CoA
   catalyst: DLD
59. a9b50 (biochemical reaction): L-Glycerol-3-Phosphate => Dihydroxyacetone Phosphate
   catalyst: GPD2